cyclo-Dopa-glucuronylglucoside (cpd17849) in ModelSEED biochemistry

formula C21H25NO15, charge -2; SMILES O=C([O-])[C@@H]1Cc2cc(O[C@@H]3O[C@H](CO)[C@@H](O)[C@H](O)[C@H]3O[C@@H]3O[C@H](C(=O)[O-])[C@@H](O)[C@H](O)[C@H]3O)c(O)cc2N1; InChIKey NSZZLJRPLSVZFT-RZVKFFEFSA-L

Synonyms: cyclo-dopa glucuronosyl glucoside; cyclo-dopa glucuronylglucoside

KEGG C17752; MetaCyc CPD-8657

Formed in:
- UDPglucuronate + cyclo-Dopa 5-O-glucoside <=> UDP + H+ + cyclo-Dopa-glucuronylglucoside (rxn14206, EC 2.4.1.-)
Consumed in:
- H+ + Betalamic acid + cyclo-Dopa-glucuronylglucoside <=> H2O + Amaranthin (rxn15801)